Enzyme: 3-dehydrosphinganine reductase
EC 1.1.1.102
Class: Oxidoreductases > Acting on the CH-OH group of donors > With NAD+ or NADP+ as acceptor
Systematic name: D-erythro-dihydrosphingosine:NADP+ 3-oxidoreductase
Also called: D-3-dehydrosphinganine reductase; D-3-oxosphinganine reductase; DSR; 3-oxosphinganine reductase; 3-oxosphinganine:NADPH oxidoreductase; D-3-oxosphinganine:B-NADPH oxidoreductase

Reaction:
* sphinganine + NADP+ = 3-dehydrosphinganine + NADPH + H+

Reactions in KEGG:
* Sphinganine + NADP+ <=> 3-Dehydrosphinganine + NADPH + H+ (R02978)

Substrates:
* sphinganine; NADP+

Products:
* 3-dehydrosphinganine; NADPH; H+

Pathways:
* Sphingolipid metabolism (map00600)
* Metabolic pathways (map01100)

Orthologs:
* 3-dehydrosphinganine reductase (KDSR, kdsr, K04708): human KDSR; budding yeast TSC10; Arabidopsis TSC10A, TSC10B

History:
* EC 1.1.1.102 created 1972

References:
* Stoffel W et al. Biosynthesis of dihydrosphingosine in vitro. Hoppe Seylers Z Physiol Chem 349:664-70 (1968) PMID:4386961
* Stoffel W et al. Metabolism of sphingosine bases. 8. Distribution, isolation and properties of D-3-oxosphinganine reductase. Stereospecificity of the NADPH-dependent reaction of 3-oxodihydrospingosine (2-amino-1-hydroxyoctadecane-3-one). Hoppe Seylers Z Physiol Chem 349:1637-44 (1968) PMID:4387676
